Aqp5
Organism: Mus musculus
Protein name: Aquaporin-5

Ligands in cell-cell communication lists:
1. Pip (Prolactin-inducible protein homolog): listed by ConnectomeDB2025, LIANA mouse consensus; PMID 18696337